BUD13 mutation
KEGG variant 84811v1, Homo sapiens
Type: Loss of function
Gene: BUD13  BUD13 homolog isoform 1

Variations:
- mutations; OmimVar: 620691

Networks:
- Spliceosome (nt06547)

Diseases:
- Achalasia-progeroid syndrome (H02912)

References:
- Kornak U et al. Alternative splicing of BUD13 determines the severity of a developmental disorder with lipodystrophy and progeroid features. Genet Med 24:1927-1940 (2022) doi:10.1016/j.gim.2022.05.004
